PSMB10 (proteasome (prosome, macropain) subunit, beta type, 10)
Signalling relations curated in SPIKE. Organism: Homo sapiens.

- Interacts with: PSMA2 (Y2H) [PMID 17145710]; PTN (IP) [PMID 16169070, 16713569]; PSMA1 (Y2H) [PMID 14733938, 17145710]